6-trans-leukotriene B4 (cpd41695) in ModelSEED biochemistry

formula C20H31O4, charge -1; SMILES CCCCC/C=C\C[C@@H](O)/C=C/C=C/C=C/[C@@H](O)CCCC(=O)[O-]; InChIKey VNYSSYRCGWBHLG-UKNWISKWSA-M

Synonyms: (5S,12R)-dihydroxy-(6E,8E,10E,14Z)-eicosatetraenoate; (5S,12R)-dihydroxy-(6E,8E,10E,14Z)-icosatetraenoate; (5S,6E,8E,10E,12R,14Z)-5,12-dihydroxyicosa-6,8,10,14-tetraenoate; (5S,6E,8E,10E,12R,14Z)-5,12-dihydroxyicosatetraenoate; Delta(6)-trans-leukotriene B4(1-); delta6-trans-leukotriene B

MetaCyc CPD-24631; ChEBI 90723

Formed in:
- H2O + LTA4 <=> 6-trans-leukotriene B4 (rxn59647)
Consumed in:
- O2 + 6-trans-leukotriene B4 + reduced [NADPH--hemoprotein reductase] <=> H2O + H+ + 20-hydroxy-6-trans-leukotriene B4 + oxidized [NADPH--hemoprotein reductase] (rxn52672)
- NADP + 6-trans-leukotriene B4 <=> NADPH + H+ + 12-oxo-(5S)-hydroxy-(6E,8E,10E,14Z)-eicosatetraenoate (rxn53099)